The TMEM242 Protein Complex Assembly Factor (TMEM242) Family (TC 8.A.181)

Transporter Classification Database family. Class 8: Accessory Factors Involved in Transport; subclass 8.A: Auxiliary transport proteins.

The TMEM242 Protein Complex Assembly Factor (TMEM242) Family TMEM70 and TMEM242 help to assemble the rotor ring of human ATP synthase and interact with assembly factors for complex I (Carroll et al. 2021). Among the 29 component proteins of 18 kinds, ATP6 and ATP8 are mitochondrial gene products, and the rest are nuclear gene products that are imported into the organelle. The ATP synthase is assembled from them via intermediate modules representing the main structural elements of the enzyme. One such module is the c8-ring, which provides the membrane sector of the enzyme's rotor, and its assembly is influenced by another transmembrane (TMEM) protein, TMEM70. Carroll et al. 2021 have shown that subunit c interacts with TMEM70 and TMEM242. Deletion of TMEM242, similar to deletion of TMEM70, affects but does not completely eliminate the assembly of ATP synthase, and to a lesser degree, the assembly of respiratory enzyme complexes I, III, and IV. Deletion of TMEM70 and TMEM242 together prevents assembly of ATP synthase and the impact on complex I is enhanced. Removal of TMEM242, but not of TMEM70, also affects the introduction of subunits ATP6, ATP8, j, and k into the enzyme. TMEM70 and TMEM242 interact with the mitochondrial complex I assembly (the MCIA) complex that supports assembly of the membrane arm of complex I. The interactions of TMEM70 and TMEM242 with MCIA could be part of either the assembly of ATP synthase and complex I or the regulation of their levels (Carroll et al. 2021).